GCN1-GCN20 complex
Organism: Saccharomyces cerevisiae S288C
Complex Portal accession: CPX-1808

Functions on translating ribosomes to promote binding of uncharged tRNA to the A-site or in the transfer of uncharged tRNA from the A-site to the histidyl-tRNA synthetase (HisRS)-like domain in GCN2 for kinase activation. It is thus required for activation of GCN2 and the consequent induction of GCN4 translation in amino acid-starved cells.

Gene Ontology: regulation of translational el (GO:0006448); cellular response to amino aci (GO:0034198); ribosome binding (GO:0043022)

Components:
- GCN1 (eIF-2-alpha kinase activator GCN1, UniProt P33892)
- GCN20 (Protein GCN20, UniProt P43535)

Evidence: physical interaction evidence used in manual assertion (ECO:0000353); intact:EBI-2566818